AMP salvage 2b, from adenosine (Mouse)
GO-CAM causal activity model. Organism: Mus musculus.
Sourced from: R-HSA-73817 and R-HSA-74217
Gene products: Ada, Adsl, Adss1, Hprt1, Pnp

Steps, upstream to downstream:
1. adenosine deaminase activity, enabled by Ada [direct assay: PMID 6771472, PMID 8064675]
   part of: AMP salvage [PMID 8064675]
   provides input for step 2 (Pnp purine-nucleoside phosphorylase activity) [direct assay: PMID 8064675]

2. purine-nucleoside phosphorylase activity, enabled by Pnp [direct assay: PMID 6771472, PMID 8064675]
   part of: AMP salvage [PMID 8064675]
   provides input for step 3 (Hprt1 hypoxanthine phosphoribosyltransferase activity) [direct assay: PMID 8064675]

3. hypoxanthine phosphoribosyltransferase activity, enabled by Hprt1 [direct assay: PMID 8064675]
   part of: AMP salvage [PMID 25681585, PMID 8064675]
   provides input for step 4 (Adss1 adenylosuccinate synthase activity) [direct assay: PMID 11560929, PMID 8064675]

4. adenylosuccinate synthase activity, enabled by Adss1 [direct assay: PMID 11560929, PMID 1939273]
   part of: AMP salvage [PMID 25681585]
   provides input for step 5 (Adsl N6-(1,2-dicarboxyethyl)AMP AMP-lyase (fumarate-forming) activity) [direct assay: PMID 11560929, PMID 5891253]

5. N6-(1,2-dicarboxyethyl)AMP AMP-lyase (fumarate-forming) activity, enabled by Adsl [direct assay: PMID 5891253]
   part of: AMP salvage [PMID 25681585]